# UBR4
Organism: Homo sapiens
Identifier: Q5T4S7
Protein name: E3 ubiquitin-protein ligase UBR4

Regulation collected from pathway and interaction resources:
1. Signalling regulators without a cited paper, each acts on UBR4: MTOR [PhosphoSite, iPTMnet]
2. AR (Androgen receptor) regulates transcription of UBR4 [HTRIdb; PMID 20610535]
3. ETS1 (Protein C-ets-1) regulates transcription of UBR4 [PAZAR, ReMap, DoRothEA confidence B; PMID 20019798]
4. SMARCA4 (SWI/SNF-related matrix-associated actin-dependent regulator of chromatin subfamily A member 4) regulates transcription of UBR4 [PAZAR; PMID 19505939]
5. TAL1 (T-cell acute lymphocytic leukemia protein 1) regulates transcription of UBR4 [PAZAR, ReMap, DoRothEA confidence B; PMID 21795385]
6. Phosphorylation at Ser2932 by MTOR [PhosphoSite]
7. Binding partners, no direction known: PRPF40A [HPRD, SPIKE; PMID 15231748]; UBE2A [HINT, Lit-BM-17, SPIKE; PMID 38182926, 19549727, 25582440]; UBE2B [Lit-BM-17, SPIKE; PMID 19549727, 25582440]

Intercellular roles and location: intracellular, transmembrane